Phospholipid metabolism in Pseudomonas aeruginosa (strain LESB58)

Class: Lipid metabolism

Member: Glycerol-3-phosphate acyltransferase, gene plsY (PLES_05781), UniProt B7V4G7, EC 2.3.1.275
  an acyl phosphate + sn-glycerol 3-phosphate = a 1-acyl-sn-glycero-3-phosphate + phosphate [RHEA:34075]
  Location: Cell inner membrane; Multi-pass membrane protein
  Function: Catalyzes the transfer of an acyl group from acyl-phosphate (acyl-PO(4)) to glycerol-3-phosphate (G3P) to form lysophosphatidic acid (LPA). This enzyme utilizes acyl-phosphate as fatty acyl donor, but not acyl-CoA or acyl-ACP.
  Evidence for the pathway: by sequence model
